SynGO synapse annotation of Gnb4
GO-CAM causal activity model. Organism: Mus musculus.
Rationale: Figure 1a: experimental design; to determine the specificities of G-protein Gβγ subunits for the SNARE complex upon activation of α2a-Adrenergic Receptor (ADRA2A), authors used synaptosomes collected from the brains of wild-type, α2aAR KO, and FLAG-α2a-Adrenergic Receptor mice and co-IP of SNAP25 and Gβγ. Figure 2, 6: anti-SNAP25 pulldown yields Gβ4 (GNB4) and the relative amount thereof was affected by epinephrine stimulation to activate the α2a-Adrenergic Receptor.. Experimental description: result section: "To determine the specificities of Gβγ subunits for the SNARE complex upon activation of α2aAR, we used synaptosomes collected from the brains of wild-type (WT), α2aAR KO, and FLAG-α2aAR mice." M&M: "Epinephrine (catalog E4642), prazosin (catalog P7791), and propranolol (catalog P0884) were purchased from Sigma-Aldrich." "For immunoprecipitations, rabbit anti-SNAP25 (Sigma-Aldrich, S9684) and rabbit ChromePure IgG (Jackson Immunoresearch, 011-030-003) were used."

Annotated activities:
1. activity of Gnb4 [cell fractionation, immunodetection assay, mass spectrometry, pharmacological assay: PMID 34932372]
   occurs in: synapse [PMID 34932372]

Gene products: Gnb4